2,5-dihydroxypyridine 5,6-dioxygenase
KEGG ortholog K18028
Symbol: nicX
EC: 1.13.11.9

[Reactions catalysed]
- 2,5-Dihydroxypyridine + Oxygen <=> N-Formylmaleamic acid (R09125)

[Pathways]
- Nicotinate and nicotinamide metabolism (map00760)
- Metabolic pathways (map01100)
- Microbial metabolism in diverse environments (map01120)

[Modules]
- Nicotinate degradation, nicotinate => fumarate (M00622)

[Functional classification]
- Enzymes > 1. Oxidoreductases > 1.13  Acting on single donors with incorporation of molecular oxygen (oxygenases) > 1.13.11  With incorporation of two atoms of oxygen > 1.13.11.9  2,5-dihydroxypyridine 5,6-dioxygenase

[Cross-references]
- GO: 0047075

[References]
- Gauthier JJ and Rittenberg SC. The metabolism of nicotinic acid. I. Purification and properties of 2,5-dihydroxypyridine oxygenase from Pseudomonas putida N-9. J Biol Chem 246:3737-42 (1971) PMID:5578917
- Jimenez JI et al. Deciphering the genetic determinants for aerobic nicotinic acid degradation: the nic cluster from Pseudomonas putida KT2440. Proc Natl Acad Sci U S A 105:11329-34 (2008) doi:10.1073/pnas.0802273105
